3-hydroxydodecanoyl-acp (cpd16854) in ModelSEED biochemistry

Formed in:
- NADPH + H+ + 3-oxododecanoyl-acp <=> NADP + 3-hydroxydodecanoyl-acp (rxn12942)
Consumed in:
- 3-hydroxydodecanoyl-acp <=> H2O + (2E)-Dodecenoyl-[acp] (rxn12932)